Reaction: 3-deoxy-D-manno-octulosonate (MNXM734869) [side 1] = 3-deoxy-D-manno-octulosonate (MNXM734869) [side 2]
Mass and charge balanced. Transport between compartments.
Compounds:
- 3-deoxy-D-manno-octulosonate (MNXM734869; chebi:16064), C8H13O8, charge -1, SMILES O=C([O-])C(=O)C[C@@H](O)[C@@H](O)[C@H](O)[C@H](O)CO

The same reaction in each source database:
- ModelSEED: KDO [inside] = KDO [outside]
- VMH: 3-Deoxy-D-manno-2-octulosonate [extracellular] => 3-Deoxy-D-manno-2-octulosonate [periplasm]

Names: TR_met914_c_p

Source identifiers: ModelSEED rxn33022, VMH KDOtex
MetaNetX MNXR180257
